Data on one enzyme class from the literature (BRENDA) (part 1 of 2)
Reaction: 1-O-(2-acetamido-2-deoxy-alpha-D-glucopyranosyl)-1D-myo-inositol + H2O = 1-O-(2-amino-2-deoxy-alpha-D-glucopyranosyl)-1D-myo-inositol + acetate
Reaction and mechanism in Mycobacterium tuberculosis: 1-O-(2-acetamido-2-deoxy-alpha-D-glucopyranosyl)-1D-myo-inositol + H2O = 1-O-(2-amino-2-deoxy-alpha-D-glucopyranosyl)-1D-myo-inositol + acetate (proposed catalytic mechanism: the substrate binds to MshB so that the carbonyl oxygen of the acetyl group replaces the second water molecule on the Zn2+ ion. This leaves the first water molecule in an ideal position for general base-assisted nucleophilic attack of the carbonyl carbon of the acetyl group. The general base is the carboxylate of Asp-15. The tetrahedral transition state would then have a negatively charged oxygen atom that is stabilized by the positively charged Zn2+ and by the imidazolium side chain of His-144. Proton transfer to the nitrogen of the leaving group (GlcN-Ins) would be via the general acid function of the carboxyl group of Asp-15) [Maynes 2003]; 1-O-(2-acetamido-2-deoxy-alpha-D-glucopyranosyl)-1D-myo-inositol + H2O = 1-O-(2-amino-2-deoxy-alpha-D-glucopyranosyl)-1D-myo-inositol + acetate (proposed catalytic mechanism of MshB, overview. MshB uses a general acid-base mechanism in which Asp15 and His144 act as the general base and acid catalysts respectively, while Tyr142 plays a dynamic role that includes stabilization of the oxyanion intermediate) [Lamprecht 2012]
Natural substrates and products in Mycobacterium tuberculosis: 1-(2-acetamido-2-deoxy-alpha-D-glucopyranosyl)-1D-myo-inositol + H2O -> 1-(2-amino-2-deoxy-alpha-D-glucopyranoside)-1D-myo-inositol + acetate (step in mycothiol biosynthesis) [McCarthy 2003]; 1-(2-acetamido-2-deoxy-alpha-D-glucopyranosyl)-1D-myo-inositol + H2O -> 1-(2-amino-2-deoxy-alpha-D-glucopyranoside)-1D-myo-inositol + acetate (biosynthesis of mycothiol) [Nicholas 2003]; 1-(2-acetamido-2-deoxy-alpha-D-glucopyranosyl)-1D-myo-inositol + H2O -> 1-(2-amino-2-deoxy-alpha-D-glucopyranoside)-1D-myo-inositol + acetate (biosynthesis of mycothiol and detoxification of xenobiotics as their mycothiol-S-conjugates) [Gammon 2010]; 1-(2-acetamido-2-deoxy-alpha-D-glucopyranosyl)-1D-myo-inositol + H2O -> 1-(2-amino-2-deoxy-alpha-D-glucopyranoside)-1D-myo-inositol + acetate [Newton 2000]; 1-(2-acetamido-2-deoxy-alpha-D-glucopyranosyl)-1D-myo-inositol + H2O -> 1-(2-amino-2-deoxy-alpha-D-glucopyranoside)-1D-myo-inositol + acetate (mycothiol biosynthesis) [Newton 2000, Newton 2006]; 1-(2-acetamido-2-deoxy-alpha-D-glucopyranosyl)-1D-myo-inositol + H2O -> 1-(2-amino-2-deoxy-alpha-D-glucopyranoside)-1D-myo-inositol + acetate (key enzyme in mycothiol biosynthesis) [Maynes 2003]; 1-D-myo-inosityl-2-acetamido-2-deoxy-alpha-D-glucopyranoside + H2O -> 1-(2-amino-2-deoxy-alpha-D-glucopyranoside)-1D-myo-inositol + acetate (key enzyme in mycothiol biosynthesis. Mycothiol is the major low molecular weight thiol in actinomycetes and is essential for growth of Mycobacterium tuberculosis) [Newton 2006]; 1-O-(2-acetamido-2-deoxy-alpha-D-glucopyranosyl)-D-myo-inositol + H2O -> 1-O-(2-amino-2-deoxy-alpha-D-glucopyranosyl)-D-myo-inositol + acetate [Broadley 2012]; N-acetyl-1-D-myo-inosityl-2-amino-2-deoxy-alpha-D-glucopyranoside + H2O -> 1-D-myo-inosityl-2-amino-2-deoxy-alpha-D-glucopyranoside + acetate [Huang 2014]
Substrates and products in Mycobacterium tuberculosis: 1-(2-acetamido-2-deoxy-alpha-D-glucopyranosyl)-1D-myo-inositol + H2O -> 1-(2-amino-2-deoxy-alpha-D-glucopyranoside)-1D-myo-inositol + acetate [McCarthy 2003, Gammon 2010, Maynes 2003, Newton 2006]; 1-(2-acetamido-2-deoxy-alpha-D-glucopyranosyl)-1D-myo-inositol + H2O -> 1-(2-amino-2-deoxy-alpha-D-glucopyranoside)-1D-myo-inositol + acetate (the enzyme is specific for 1-D-myo-inosityl 2-N-acetamido-2-deoxy-alpha-D-glucopyranoside) [Nicholas 2003]; cyclohexyl-2-acetamido-2-deoxy-1-thio-alpha-D-glucopyranoside + H2O -> cyclohexyl-2-amino-2-deoxy-1-thio-alpha-D-glucopyranoside + acetate (6% of the activity with 1-(2-acetamido-2-deoxy-alpha-D-glucopyranosyl)-1D-myo-inositol) [Gammon 2010]; cyclohexyl-2-acetamido-2-deoxy-alpha-D-glucopyranoside + H2O -> cyclohexyl-2-amino-2-deoxy-alpha-D-glucopyranoside + acetate (6% of the activity with 1-(2-acetamido-2-deoxy-alpha-D-glucopyranosyl)-1D-myo-inositol) [Gammon 2010]; phenyl 2-acetamido-2-deoxy-1-thio-alpha-D-glucopyranoside + H2O -> phenyl 2-amino-2-deoxy-1-thio-alpha-D-glucopyranoside + acetate [Gammon 2010]; phenyl 2-acetamido-2-deoxy-1-thio-alpha-D-glucopyranoside + H2O -> phenyl 2-amino-2-deoxy-1-thio-alpha-D-glucopyranoside + acetate (25% of the activity with 1-(2-acetamido-2-deoxy-alpha-D-glucopyranosyl)-1D-myo-inositol) [Gammon 2010]; 1-(2-acetamido-2-deoxy-alpha-D-glucopyranosyl)-1D-myo-inositol + H2O -> 1-(2-amino-2-deoxy-alpha-D-glucopyranoside)-1D-myo-inositol + acetate (activity with 1-D-myo-inosityl-2-acetamido-2-deoxy-alpha-D-glucopyranoside as the substrate is over 300fold greater than the deacetylase activity determined with N-acety-D-glucosamine and 23fold greater than the amidase activity measured with MSmB) [Newton 2000]; N-acetyl-D-glucosamine + H2O -> D-glucosamine + acetate (activity is 300fold lower than with 1-(2-acetamido-2-deoxy-alpha-D-glucopyranosyl)-1D-myo-inositol) [Newton 2000]; MshB shows amidase activity with a wide range of substrates [Newton 2006]; the enzyme is unable to remove the acetyl residue from the acetylcysteinyl group of mycothiol or S-(2-oxo-2-phenylethyl)mycothiol, and it exhibits barely detectable amidase activity with mycothiol or mycothiol disulfide. It has significant amidase activity with S-(2-oxo-2-phenylethyl)mycothiol and even greater activity with N-deacetyl-N-formylmycothiol-monobromobimane conjugate, N-deacetyl-mycothiol-monobromobimane conjugate, formyl-CySmB-GlcN-Ins, and mycothiol-monobromobimane conjugate [Newton 2006]
Substrates and products in Mycobacterium tuberculosis: N-acetyl-D-glucosamine + H2O -> D-glucosamine + acetate (activity is 73fold lower than with 1-D-myo-inosityl-2-acetamido-2-deoxy-alpha-D-glucopyranoside) [Newton 2006]; N-deacetyl-N-formylmycothiol-monobromobimane conjugate + H2O -> ? [Newton 2006]; molecular determinants of MshB substrate specificity, docking analysis and simulations, a hydrophobic cavity adjacent to the active site may be one important determinant of MshB substrate specificity, the side chains of Asp15, His144, Asp146 and Tyr142 are important contributors to MshB catalytic activity, and Tyr142 appears to be a dynamic side chain that participates throughout the catalytic cycle, participating in substrate binding, chemistry, and product release [Huang 2014]; structural analogues of N-acetyl-1-D-myo-inosityl-2-amino-2-deoxy-D-glucopyranoside in which the inosityl moiety is replaced by a chromophore are synthesized and evaluated as alternate substrates of MshB, assay method optimization for high-throughput measurements, molecular docking analysis of the MshB active site binding pocke, overview [Lamprecht 2012]; N-acetyl-1-D-myo-inosityl-2-amino-2-deoxy-D-glucopyranoside + H2O -> 1-O-(2-amino-2-deoxy-alpha-D-glucopyranosyl)-1D-myo-inositol + acetate (molecular docking analysis of the MshB active site binding pocket, overview) [Lamprecht 2012]; N-acetyl-D-glucosamine + H2O -> acetate + D-glucosamine (commercially available alternate minimal substrate, MshB is 100fold less active towards this compound than toward the natural substrate) [Lamprecht 2012]; 1-O-(2-acetamido-2-deoxy-alpha-D-glucopyranosyl)-1D-myo-inositol + H2O -> 1-O-(2-amino-2-deoxy-alpha-D-glucopyranosyl)-1D-myo-inositol + acetate [Huang 2015]; N-acetyl-D-glucosamine + H2O -> acetate + D-glucosamine [Huang 2015]
Metals and ions in Mycobacterium tuberculosis: Zn2+ (metalloprotein, the deacetylase activity is completely dependent on the presence of a divalent metal cation. The Zn2+ is 5 coordinate with 3 residues from MshB (His-13, Asp-16, His-147) and two water molecules) [Maynes 2003]; Zn2+ (MshB is a Zn2+ metalloprotein, the deacetylase activity is completely dependent on the presence of a divalent metal cation. The Zn2+ is 5 coordinate with 3 residues from MshB (His-13, Asp-16, His-147) and two water molecules) [Maynes 2003]; Co2+ (MshB activity lost by incubation of the Ni enzyme with 1,10-phenanthroline can be restored following removal of 1,10-phenanthroline by incubation with 0.1 mM Zn2+, Ni2+, Mn2+, or Co2+, the latter promoting the highest activity. Ca2+ and Mg2+ produce no restoration of activity) [Newton 2006]; Co2+ (MshB contains a divalent transition metal ion essential for activity. MshB isolated on the Ni-affinity column contains 0.36 equivalent of Ca and 0.82 equivalent of Ni, and less than 0.08 equivalent of Zn per subunit. MshB isolated on the Zn-affinity column contains less than 0.1 equivalent of Ca and 2.3 equivalents of Zn, and less than 0.08 equivalent of Ni per subunit. MshB activity lost by incubation of the Ni enzyme with 1,10-phenanthroline can be restored following removal of 1,10-phenanthroline by incubation with 0.1 mM Zn2+, Ni2+, Mn2+, or Co2+, the latter promoting the highest activity, but Ca2+ and Mg2+ produce no restoration of activity) [Newton 2006]; Mn2+ (MshB activity lost by incubation of the Ni enzyme with 1,10-phenanthroline can be restored following removal of 1,10-phenanthroline by incubation with 0.1 mM Zn2+, Ni2+, Mn2+, or Co2+, the latter promoting the highest activity. Ca2+ and Mg2+ produce no restoration of activity) [Newton 2006]; Mn2+ (MshB contains a divalent transition metal ion essential for activity. MshB isolated on the Ni-affinity column contains 0.36 equivalent of Ca and 0.82 equivalent of Ni, and less than 0.08 equivalent of Zn per subunit. MshB isolated on the Zn-affinity column contains less than 0.1 equivalent of Ca and 2.3 equivalents of Zn, and less than 0.08 equivalent of Ni per subunit. MshB activity lost by incubation of the Ni enzyme with 1,10-phenanthroline can be restored following removal of 1,10-phenanthroline by incubation with 0.1 mM Zn2+, Ni2+, Mn2+, or Co2+, the latter promoting the highest activity, but Ca2+ and Mg2+ produce no restoration of activity) [Newton 2006]; Ni2+ (MshB activity lost by incubation of the Ni enzyme with 1,10-phenanthroline can be restored following removal of 1,10-phenanthroline by incubation with 0.1 mM Zn2+, Ni2+, Mn2+, or Co2+, the latter promoting the highest activity. Ca2+ and Mg2+ produce no restoration of activity) [Newton 2006]
Metals and ions in Mycobacterium tuberculosis: Ni2+ (MshB contains a divalent transition metal ion essential for activity. MshB isolated on the Ni-affinity column contains 0.36 equivalent of Ca and 0.82 equivalent of Ni, and less than 0.08 equivalent of Zn per subunit. MshB isolated on the Zn-affinity column contains less than 0.1 equivalent of Ca and 2.3 equivalents of Zn, and less than 0.08 equivalent of Ni per subunit. MshB activity lost by incubation of the Ni enzyme with 1,10-phenanthroline can be restored following removal of 1,10-phenanthroline by incubation with 0.1 mM Zn2+, Ni2+, Mn2+, or Co2+, the latter promoting the highest activity, but Ca2+ and Mg2+ produce no restoration of activity) [Newton 2006]; Zn2+ (contains an active site divalent transition metal. MshB activity lost by incubation of the Ni enzyme with 1,10-phenanthroline can be restored following removal of 1,10-phenanthroline by incubation with 0.1 mM Zn2+, Ni2+, Mn2+, or Co2+, the latter promoting the highest activity. Ca2+ and Mg2+ produce no restoration of activity) [Newton 2006]; Zn2+ (MshB contains a divalent transition metal ion essential for activity. MshB isolated on the Ni-affinity column contains 0.36 equivalent of Ca and 0.82 equivalent of Ni, and less than 0.08 equivalent of Zn per subunit. MshB isolated on the Zn-affinity column contains less than 0.1 equivalent of Ca and 2.3 equivalents of Zn, and less than 0.08 equivalent of Ni per subunit. MshB activity lost by incubation of the Ni enzyme with 1,10-phenanthroline can be restored following removal of 1,10-phenanthroline by incubation with 0.1 mM Zn2+, Ni2+, Mn2+, or Co2+, the latter promoting the highest activity, but Ca2+ and Mg2+ produce no restoration of activity) [Newton 2006]; Zn2+ (a zinc-dependent enzyme, binding structure of the catalytic zinc, overview) [Broadley 2012]; Zn2+ (zinc-metalloenzyme, the bound zinc ion is coordinated in the active site by His13, His147, and Asp16, and two water molecules) [Huang 2014]; Fe2+ (the active site metal ion is coordinated to two histidine residues, His13 and His147, and an aspartate, Asp16) [Lamprecht 2012]; Zn2+ (the active site metal ion is coordinated to two histidine residues, His13 and His147, and an aspartate, Asp16) [Lamprecht 2012]; Zn2+ (metal-dependent enzyme) [Huang 2015]
Activators (+) in Mycobacterium tuberculosis: 1,7-phenanthroline (1 mM, slight enhancement of activity) [Newton 2006]
Inhibitors (-) in Mycobacterium tuberculosis: benzyl 2-deoxy-2-acetamido-1-thio-beta-D-glucopyranoside (0.5 mM, 13% inhibition) [Gammon 2010]; cyclohexyl (2''R),(2''S)-3,3''-anhydro-2-deoxy-2-C-(2'',3''-dihydroxypropyl)-alpha-D-glucopyranoside (0.5 mM, 6.6% inhibition) [Gammon 2010]; cyclohexyl 2-deoxy-2-C-(2'',3''-epoxypropyl)-alpha-D-glucopyranoside (0.5 mM, 19.7% inhibition) [Gammon 2010]; cyclohexyl 2-deoxy-2-C-(2''-hydroxypropyl)-alpha-D-glucopyranoside (0.5 mM, 11.4% inhibition) [Gammon 2010]; cyclohexyl 2-deoxy-2-C-(2''-oxopropyl)-a-D-glucopyranoside (0.5 mM, 6.7% inhibition) [Gammon 2010]; cyclohexyl-2-chloroacetamido-2-deoxy-1-thio-alpha-D-glucopyranoside (0.5 mM, 15% inhibition) [Gammon 2010]; phenyl-2-acetamido-2-deoxy-1-thio-alpha-D-glucopyranoside (0.5 mM, 6% inhibition) [Gammon 2010]; phenyl-2-deoxy-2-acetamido-1-thio-beta-D-glucopyranoside (0.5 mM, 15% inhibition) [Gammon 2010]; phenyl-2-deoxy-2-[3'-(8''-hydroxy-3''-methyl-1'',4''-dioxo-1'',4''-dihydronaphthalen-2''-yl)butanamido]-1-thio-alpha-D-glucopyranoside (0.5 mM, 81.6% inhibition) [Gammon 2010]; phenyl-2-deoxy-2-[3'-(8''-hydroxy-3''-methyl-1'',4''-dioxo-1'',4''-dihydronaphthalen-2''-yl)pentanamido]-1-thio-alpha-D-glucopyranoside (0.5 mM, 81.4% inhibition) [Gammon 2010]; phenyl-2-deoxy-2-[3'-(8''-hydroxy-3''-methyl-1'',4''-dioxo-1'',4''-dihydronaphthalen-2''-yl)propanamido]-1-thio-alpha-D-glucopyranoside (0.5 mM, 57.4% inhibition) [Gammon 2010]; 1,10-phenanthroline (0.1 mM, 82% inhibition of the enzyme isolated on the Ni-affinity column. 0.1mM 1,10-phenanthroline produces no signifiant inhibition of the enzyme isolated on the Zn-affinity column and 10% activity remains after treatment with 1 mM 1,10-phenanthroline. MshB activity lost by incubation of the Ni enzyme with 1,10-phenanthroline can be restored following removal of 1,10-phenanthroline by incubation with 0.1 mM Zn2+, Ni2+, Mn2+, or Co2+, the latter promoting the highest activity, but Ca2+ and Mg2+ produce no restoration of activity; inhibition of the Zn enzyme by 1,10-phenanthroline is slower or less complete than inhibition of the Ni enzyme. MshB activity lost by incubation of the Ni enzyme with 1,10-phenanthroline can be restored following removal of 1,10-phenanthroline by incubation with 0.1 mM Zn2+, Ni2+, Mn2+, or Co2+, the latter promoting the highest activity. Ca2+ and Mg2+ produce no restoration of activity) [Newton 2006]; no inhibition is observed with 0.1 M 1,7-phenanthroline [Newton 2006]
KM in Mycobacterium tuberculosis: 0.348 mM for 1-(2-acetamido-2-deoxy-alpha-D-glucopyranosyl)-1D-myo-inositol (pH 7.5, 37°C) [Gammon 2010]; 1.695 mM for phenyl-2-acetamido-2-deoxy-1-thio-alpha-D-glucopyranoside [Gammon 2010]; 0.34 mM for 1-(2-acetamido-2-deoxy-alpha-D-glucopyranosyl)-1D-myo-inositol (pH 7.5, 37°C) [Newton 2006]; 0.34 mM for N-deacetyl-N-formylmycothiol-monobromobimane conjugate (pH 7.4, 37°C) [Newton 2006]; 0.34 mM for 1-O-(2-acetamido-2-deoxy-alpha-D-glucopyranosyl)-1D-myo-inositol (pH 7.5, 30°C) [Huang 2015]; 17.5 mM for N-acetyl-D-glucosamine (pH 7.5, 30°C, mutant enzyme E47A) [Huang 2015]; 27 mM for N-acetyl-D-glucosamine (pH 7.5, 30°C, mutant enzyme F216A) [Huang 2015]; 31 mM for N-acetyl-D-glucosamine (pH 7.5, 30°C, mutant enzyme L19A) [Huang 2015]; 38 mM for N-acetyl-D-glucosamine (pH 7.5, 30°C, wild-type enzyme) [Huang 2015]; 52 mM for N-acetyl-D-glucosamine (pH 7.5, 30°C, mutant enzyme D15A) [Huang 2015]; 63 mM for N-acetyl-D-glucosamine (pH 7.5, 30°C, mutant enzyme D146N) [Huang 2015]; 114 mM for N-acetyl-D-glucosamine (pH 7.5, 30°C, mutant enzyme M98A) [Huang 2015]
kcat in Mycobacterium tuberculosis: 0.12 s-1 for phenyl-2-acetamido-2-deoxy-1-thio-alpha-D-glucopyranoside (pH 7.5, 37°C) [Gammon 2010]; 0.24 s-1 for 1-(2-acetamido-2-deoxy-alpha-D-glucopyranosyl)-1D-myo-inositol (pH 7.5, 37°C) [Gammon 2010]; 0.49 s-1 for 1-(2-acetamido-2-deoxy-alpha-D-glucopyranosyl)-1D-myo-inositol (pH 7.5, 37°C) [Newton 2006]; 0.49 s-1 for N-deacetyl-N-formylmycothiol-monobromobimane conjugate (pH 7.4, 37°C) [Newton 2006]; 0.0048 s-1 for N-acetyl-D-glucosamine (pH 7.5, 30°C, mutant enzyme D15A) [Huang 2015]; 0.047 s-1 for N-acetyl-D-glucosamine (pH 7.5, 30°C, mutant enzyme D146N) [Huang 2015]; 0.33 s-1 for N-acetyl-D-glucosamine (pH 7.5, 30°C, mutant enzyme M98A) [Huang 2015]; 0.6 s-1 for N-acetyl-D-glucosamine (pH 7.5, 30°C, mutant enzyme F216A) [Huang 2015]; 0.72 s-1 for N-acetyl-D-glucosamine (pH 7.5, 30°C, mutant enzyme L19A) [Huang 2015]; 0.77 s-1 for N-acetyl-D-glucosamine (pH 7.5, 30°C, wild-type enzyme) [Huang 2015]; 1.05 s-1 for N-acetyl-D-glucosamine (pH 7.5, 30°C, mutant enzyme E47A) [Huang 2015]
kcat/KM in Mycobacterium tuberculosis: 0.07 mM-1 s-1 for phenyl-2-acetamido-2-deoxy-1-thio-alpha-D-glucopyranoside (pH 7.5, 37°C) [Gammon 2010]; 0.68 mM-1 s-1 for 1-(2-acetamido-2-deoxy-alpha-D-glucopyranosyl)-1D-myo-inositol (pH 7.5, 37°C) [Gammon 2010]; 1.44 mM-1 s-1 for 1-(2-acetamido-2-deoxy-alpha-D-glucopyranosyl)-1D-myo-inositol (pH 7.5, 37°C) [Newton 2006]; 0.00009 mM-1 s-1 for N-acetyl-D-glucosamine (pH 7.5, 30°C, mutant enzyme D15A) [Huang 2015]; 0.00074 mM-1 s-1 for N-acetyl-D-glucosamine (pH 7.5, 30°C, mutant enzyme D146N) [Huang 2015]; 0.0029 mM-1 s-1 for N-acetyl-D-glucosamine (pH 7.5, 30°C, mutant enzyme M98A) [Huang 2015]; 0.02 mM-1 s-1 for N-acetyl-D-glucosamine (pH 7.5, 30°C, wild-type enzyme) [Huang 2015]; 0.022 mM-1 s-1 for N-acetyl-D-glucosamine (pH 7.5, 30°C, mutant enzyme F216A) [Huang 2015]; 0.023 mM-1 s-1 for N-acetyl-D-glucosamine (pH 7.5, 30°C, mutant enzyme L19A) [Huang 2015]; 0.06 mM-1 s-1 for N-acetyl-D-glucosamine (pH 7.5, 30°C, mutant enzyme E47A) [Huang 2015]
Specific activity in Mycobacterium tuberculosis: 0.19 µmol/min/mg [Newton 2006]
Function in Mycobacterium tuberculosis: malfunction (GlcNAc-Ins is absent in mycothiol-deficient mutant strain 49. This strain can concentrate GlcNAc-Ins from the medium and convert it to mycothiol) [Newton 2000]; metabolism (the zinc-based deacetylase catalyses a step in the mycothiol biosynthetic pathway that involves the deacetylation of 1-O-(2-acetamido-2-deoxy-alpha-D-glucopyranosyl)-D-myo-inositol via cleavage of an amide bond, to 1-O-(2-amino-2-deoxy-alpha-D-glucopyranosyl)-D-myo-inositol and acetate) [Broadley 2012]; configuration strongly suggests that Asp15 acts both as a general base catalyst in the nucleophilic attack of water on the amide carbonyl C atom and in its protonated form acts as a general acid to protonate the amide N atom. Residue Tyr142 is involved in a conformational change on substrate binding and contributes to the oxyanion hole that stabilizes the tetrahedral intermediate [Broadley 2012]; metabolism (the zinc-based deacetylase catalyzes the fourth step in mycothiol biosynthesis, the deacetylation of N-acetyl-1-D-myo-inosityl-2-amino-2-deoxy-alpha-D-glucopyranoside to form 1-D-myo-inosityl-2-amino-2-deoxy-alpha-D-glucopyranoside and acetate) [Huang 2014]; the core structure of MshB contains two homologous domains comprised of two alpha-helices sandwiched by a five-stranded beta-sheet, three-dimensional structure of MshB, Zn-MshB, PDB ID 1Q74 [Huang 2014]; metabolism (the enzyme is involved in the biosynthesis of mycothiol (MSH), a protective low molecular weight thiol present only in Mycobacterium tuberculosis and other actinomycetes) [Lamprecht 2012]; metabolism (Actinobacteria use the unique thiol mycothiol (MSH) as their primary reducing agent and in the detoxification of xenobiotics. N-Acetyl-1-D-myo-inosityl-2-amino-2-deoxy-alpha-D-glucopyranoside deacetylase (MshB) is the metal-dependent deacetylase that catalyzes the deacetylation of N-acetyl-1-D-myo-inosityl-2-amino-2-deoxy-alpha-D-glucopyranoside, the committed step in MSH biosynthesis) [Huang 2015]
Variants in Mycobacterium tuberculosis: D146A (inactive mutant enzyme) [Huang 2015]; D146A (the D146N mutant is about 10fold higher than that of the D146A mutant, suggesting that the ability to accept a hydrogen bond at this position contributes to GlcNAc substrate specificity. Because there does not appear to be a direct contact between Asp146 and substrate, this effect is likely mediated via positioning of other catalytically important residues) [Huang 2015]; D146N (the D146N mutant is about 10fold higher than that of the D146A mutant, suggesting that the ability to accept a hydrogen bond at this position contributes to GlcNAc substrate specificity. Because there does not appear to be a direct contact between Asp146 and substrate, this effect is likely mediated via positioning of other catalytically important residues. The mutant enzyme shows 3.7% of the activity compared to the wild-type enzyme with the substrate N-acetyl-D-glucosamine) [Huang 2015]; D15A (the mutant enzyme shows 0.5% of the activity compared to the wild-type enzyme with the substrate N-acetyl-D-glucosamine) [Huang 2015]; D95A (inactive mutant enzyme) [Huang 2015]; E47A (the mutant enzyme shows 300% of the activity compared to the wild-type enzyme with the substrate N-acetyl-D-glucosamine. Mutation decreases the value of KM GlcNAc (2-fold) and increases the value of kcat/KM GlcNAc (3-fold)) [Huang 2015]; F216A (the mutant enzyme shows 110% of the activity compared to the wild-type enzyme with the substrate N-acetyl-D-glucosamine) [Huang 2015]; L19A (the mutant enzyme shows 115% of the activity compared to the wild-type enzyme with the substrate N-acetyl-D-glucosamine) [Huang 2015]; M98A (the mutant enzyme shows 15% of the activity compared to the wild-type enzyme with the substrate N-acetyl-D-glucosamine) [Huang 2015]; the enzyme is unable to catalyze the turnover of GlcNAc upon loss of the Arg68 or Asp95 side chains, consistent with the proposal that these side chains make critical hydrogen bonding interactions with substrate [Huang 2015]; R68A (inactive mutant enzyme) [Huang 2015]
Subunits in Mycobacterium tuberculosis: dimer (2 * 32000, SDS-PAGE) [Newton 2006]; dimer (2 * 32000, the enzyme appears to behave as a dimer at normal ionic strength but may associate to a tetramer at low ionic strength, SDS-PAGE) [Newton 2006]; dimer (2 * 33423, the enzyme appears to behave as a dimer at normal ionic strength but may associate to a tetramer at low ionic strength, calculated from sequence) [Newton 2006]; tetramer (4 * 32000, the enzyme appears to behave as a dimer at normal ionic strength but may associate to a tetramer at low ionic strength, SDS-PAGE) [Newton 2006]; tetramer (4 * 33423, the enzyme appears to behave as a dimer at normal ionic strength but may associate to a tetramer at low ionic strength, calculated from sequence) [Newton 2006]; tetramer [Huang 2014]
Molecular weight in Mycobacterium tuberculosis: 32000 Da (2 * 32000, SDS-PAGE) [Newton 2006]; 32000 Da (2 * 32000, the enzyme appears to behave as a dimer at normal ionic strength but may associate to a tetramer at low ionic strength, SDS-PAGE) [Newton 2006]; 32000 Da (4 * 32000, the enzyme appears to behave as a dimer at normal ionic strength but may associate to a tetramer at low ionic strength, SDS-PAGE) [Newton 2006]; 33423 Da (2 * 33423, the enzyme appears to behave as a dimer at normal ionic strength but may associate to a tetramer at low ionic strength, calculated from sequence) [Newton 2006]; 33423 Da (4 * 33423, the enzyme appears to behave as a dimer at normal ionic strength but may associate to a tetramer at low ionic strength, calculated from sequence) [Newton 2006]; 79000 Da (dimer, gel filtration) [Newton 2006]; 79000 Da (dimer, the enzyme behaves as a dimer at normal ionic strength but may associate to a tetramer at low ionic strength, gel filtration) [Newton 2006]; 158000 Da (tetramer, gel filtration) [Newton 2006]; 158000 Da (tetramer, the enzyme behaves as a dimer at normal ionic strength but may associate to a tetramer at low ionic strength, gel filtration) [Newton 2006]
pH optimum in Mycobacterium tuberculosis: 7.4 (assay at) [Nicholas 2003, Newton 2006]; 7.5 (assay at) [Gammon 2010]
Temperature optimum in Mycobacterium tuberculosis: 32 °C (assay at) [Nicholas 2003]; 37 °C (assay at) [Gammon 2010, Newton 2006]
Crystal structure in Mycobacterium tuberculosis: crystals prepared in the presence of beta-octylglucoside as a key additive, are suitable for high-resolution X-ray structural analysis. The crystals are orthorhombic, with unit-cell parameters a = 71.69, b = 83.74, c = 95.65 A, space group P2(1)2(1)2(1) and two molecules in the asymmetric unit. Collection of X-ray diffraction data to 1.9 A resolution [McCarthy 2003]; vapor-diffusion method [Maynes 2003]; vapor-diffusion method with a mother liquor consisting of 15% polyethylene glycol 4000, 50 mm Tris-HCl (pH 8.0), 0.1 m Mg(NO3)2, 6% 1,6-hexanediol, and 10% ethylene glycol. A 1:2 ratio of protein solution (6 mg/ml) to mother liquor is mixed and left for vapor equilibration. Triclinic crystals form after approximately 1 week at room temperature [Maynes 2003]; hanging-drop vapour-diffusion method, crystallized both in native and SeMet-substituted forms [McCarthy 2004]; structure, determined at 1.9 A resolution by X-ray crystallography [McCarthy 2004]; the structure, determined at 1.9 A resolution by X-ray crystallography, reveals an alpha/beta fold in which helices pack against a seven-stranded mostly parallel beta-sheet [McCarthy 2004]; purified recombinant enzyme, from 0.1 M sodium acetate, 0.2 M ammonium sulfate, 25% PEG 4000 pH 4.6, with glycerol and the reaction product acetate in the active site, X-ray diffraction structure determination and analysis at 1.94 A resolution, modelling [Broadley 2012]
Cloning in Mycobacterium tuberculosis: expression in Escherichia coli both in native and SeMet-substituted forms [McCarthy 2003, McCarthy 2004]; expression in Escherichia coli [Newton 2000, Newton 2006]; Rv1170 is cloned to contain a C-terminal His-6 tag to facilitate purifiation, expression in Escherichia coli [Newton 2006]; recombinant enzyme expression [Broadley 2012]
Purification in Mycobacterium tuberculosis: recombinant enzyme [Broadley 2012]
Application in Mycobacterium tuberculosis: medicine (antisense oligonucleotides to GlcNAc-Ins deacetylase (Rv1170) mRNA affect mycobacterial growth. The enzyme is sensitive to free radical generating antituberculosis drugs and may be a useful targets for new drug development) [Hayward 2004]; drug development (enzyme MshB is a target for the discovery of drugs to treat tuberculosis) [Huang 2014]

Enzyme: EC 3.5.1.103: N-acetyl-1-D-myo-inositol-2-amino-2-deoxy-alpha-D-glucopyranoside deacetylase.
Class: Hydrolases > Acting on carbon-nitrogen bonds, other than peptide bonds > In linear amides
Synonyms: 1-D-myo-inosityl 2-acetamido-2-deoxy-alpha-D-glucopyranoside deacetylase, 1-D-myo-inosityl 2-N-acetamido-2-deoxy-alpha-D-glucopyranoside deacetylase, 1D-myo-inosityl-2-acetamido-2-deoxy-alpha-D-glucopyranoside deacetylase, AcGI deacetylase, GlcNAc-Ins deacetylase, GlcNAc-Ins-deacetylase, MshB, N-acetyl-1-D-myo-inosityl-2-amino-2-deoxy-alpha-D-glucopyranoside deacetylase, N-acetyl-1-D-myo-inosityl-2-amino-2-deoxy-D-glucopyranoside deacetylase, N-acetyl-1-D-myo-inosityl-2-deoxy-alpha-D-glucopyranoside deacetylase, N-acetylglucosaminylinositol-deacetylase, Rv1170
KEGG pathways: Amino sugar and nucleotide sugar metabolism
MetaCyc pathways: chitin degradation I (archaea); mycothiol biosynthesis
Protein in Mycobacterium tuberculosis: mshB (P9WJN3) [Hayward 2004, McCarthy 2003, Nicholas 2003, Newton 2000, Maynes 2003, McCarthy 2004, Newton 2006, Broadley 2012, Huang 2014, Lamprecht 2012, Huang 2015]; studied in [Gammon 2010]
Names used in Mycobacterium tuberculosis: GlcNAc-Ins deacetylase [Hayward 2004, Newton 2006, Lamprecht 2012]; Rv1170 [Hayward 2004, McCarthy 2003, Newton 2000, McCarthy 2004, Newton 2006]; MshB [McCarthy 2003, Gammon 2010, Newton 2000, Maynes 2003, McCarthy 2004, Newton 2006, Broadley 2012, Huang 2014, Lamprecht 2012, Huang 2015]; 1-D-myo-inosityl 2-N-acetamido-2-deoxy-alpha-D-glucopyranoside deacetylase [Nicholas 2003]; AcGI deacetylase [Nicholas 2003]; GlcNAc-Ins-deacetylase [Gammon 2010]; N-acetylglucosaminylinositol-deacetylase [Gammon 2010]; N-acetyl-1-D-myo-inosityl-2-amino-2-deoxy-alpha-D-glucopyranoside deacetylase [Newton 2000, Huang 2014, Huang 2015]; 1-D-myo-inosityl 2-acetamido-2-deoxy-alpha-D-glucopyranoside deacetylase [Maynes 2003]; N-acetyl-1-D-myo-inosityl-2-deoxy-alpha-D-glucopyranoside deacetylase [McCarthy 2004]; 1D-myo-inosityl-2-acetamido-2-deoxy-alpha-D-glucopyranoside deacetylase [Newton 2006]; N-acetyl-1-D-myo-inosityl-2-amino-2-deoxy-D-glucopyranoside deacetylase [Lamprecht 2012]

References:
[Hayward 2004] Hayward, D.; Wiid, I.; van Helden, P. Differential expression of mycothiol pathway genes: are they affected by antituberculosis drugs? (2004), IUBMB Life, 56, 131-138.
[McCarthy 2003] McCarthy, A.A.; Knijff, R.; Peterson, N.A.; Baker, E.N. Crystallization and preliminary X-ray analysis of N-acetyl-1-D-myo-inosityl-2-deoxy-alpha-D-glucopyranoside deacetylase (MshB) from Mycobacterium tuberculosis (2003), Acta Crystallogr. Sect. D, 59, 2316-2318.
[Nicholas 2003] Nicholas, G.M.; Eckman, L.L.; Kovac, P.; Otero-Quintero, S.; Bewley, C.A. Synthesis of 1-D- and 1-L-myo-inosityl 2-N-acetamido-2-deoxy-alpha-D-glucopyranoside establishes substrate specificity of the Mycobacterium tuberculosis enzyme AcGI deacetylase (2003), Bioorg. Med. Chem., 11, 2641-2647.
[Gammon 2010] Gammon, D.W.; Steenkamp, D.J.; Mavumengwana, V.; Marakalala, M.J.; Mudzunga, T.T.; Hunter, R.; Munyololo, M. Conjugates of plumbagin and phenyl-2-amino-1-thioglucoside inhibit MshB, a deacetylase involved in the biosynthesis of mycothiol (2010), Bioorg. Med. Chem., 18, 2501-2514.
[Newton 2000] Newton, G.L.; Av-Gay, Y.; Fahey, R.C. N-Acetyl-1-D-myo-inosityl-2-amino-2-deoxy-alpha-D-glucopyranoside deacetylase (MshB) is a key enzyme in mycothiol biosynthesis (2000), J. Bacteriol., 182, 6958-6963.
[Maynes 2003] Maynes, J.T.; Garen, C.; Cherney, M.M.; Newton, G.; Arad, D.; Av-Gay, Y.; Fahey, R.C.; James, M.N. The crystal structure of 1-D-myo-inosityl 2-acetamido-2-deoxy-alpha-D-glucopyranoside deacetylase (MshB) from Mycobacterium tuberculosis reveals a zinc hydrolase with a lactate dehydrogenase fold (2003), J. Biol. Chem., 278, 47166-47170.
[McCarthy 2004] McCarthy, A.A.; Peterson, N.A.; Knijff, R.; Baker, E.N. Crystallization and preliminary X-ray analysis of N-acetyl-1-D-myo-inosityl-2-deoxy-alpha-D-glucopyranoside deacetylase (MshB) from Mycobacterium tuberculosis (2004), J. Mol. Biol., 335, 1131-1141.
[Newton 2006] Newton, G.L.; Ko, M.; Ta, P.; Av-Gay, Y.; Fahey, R.C. Purification and characterization of Mycobacterium tuberculosis 1D-myo-inosityl-2-acetamido-2-deoxy-alpha-D-glucopyranoside deacetylase, MshB, a mycothiol biosynthetic enzyme (2006), Protein Expr. Purif., 47, 542-550.
[Broadley 2012] Broadley, S.G.; Gumbart, J.C.; Weber, B.W.; Marakalala, M.J.; Steenkamp, D.J.; Sewell, B.T. A new crystal form of MshB from Mycobacterium tuberculosis with glycerol and acetate in the active site suggests the catalytic mechanism (2012), Acta Crystallogr. Sect. D, 68, 1450-1459.
[Huang 2014] Huang, X.; Hernick, M. Automated docking studies provide insights into molecular determinants of ligand recognition by N-acetyl-1-D-myo-inosityl-2-amino-2-deoxy-alpha-D-glucopyranoside deacetylase (MshB) (2014), Biopolymers, 101, 406-417.
[Lamprecht 2012] Lamprecht, D.A.; Muneri, N.O.; Eastwood, H.; Naidoo, K.J.; Strauss, E.; Jardine, A. An enzyme-initiated Smiles rearrangement enables the development of an assay of MshB, the GlcNAc-Ins deacetylase of mycothiol biosynthesis (2012), Org. Biomol. Chem., 10, 5278-5288.
[Huang 2015] Huang, X.; Hernick, M. Molecular determinants of N-acetylglucosamine recognition and turnover by N-acetyl-1-D-myo-inosityl-2-amino-2-deoxy-alpha-D-glucopyranoside deacetylase (MshB) (2015), Biochemistry, 54, 3784-3790 .